Organism: Homo sapiens

Complexes listed under this subunit:
- [this subunit] x2 [PDB; PDB:7l4j, PDB:7kpr, PDB:7l4i, PDB:7n0z]

Subunit: PPM1H